MNXR184431: 20-oxo-5-O-mycaminosyltylactone 23-monooxygenase

Reaction: 20-oxo-5-O-beta-D-mycaminosyltylonolide (MNXM146069) + 2 H(+) (MNXM1) + 2 Reduced-ferredoxins (MNXM681091) + O2 (MNXM735438) = 2 Oxidized-ferredoxins (MNXM588581) + 5-O-beta-D-mycaminosyltylonolide (MNXM739498) + H2O (WATER)
Mass and charge balanced.
Compounds:
- 20-oxo-5-O-beta-D-mycaminosyltylonolide (MNXM146069; chebi:76803), C31H52NO9, charge 1, SMILES CC[C@H]1OC(=O)C[C@@H](O)[C@H](C)[C@@H](O[C@@H]2O[C@H](C)[C@@H](O)[C@H]([NH+](C)C)[C@H]2O)[C@@H](CC=O)C[C@@H](C)C(=O)/C=C/C(C)=C/[C@@H]1C
- H(+) (MNXM1; mnx:PROTON), H, charge 1, SMILES [H+]
- Reduced-ferredoxins (MNXM681091; seedM:cpd28082), Fe2S2*8, charge 5, SMILES [*][*][Fe+2]1([*][*])S[Fe+3]([*][*])([*][*])S1
- O2 (MNXM735438; chebi:15379), O2, charge 0, SMILES O=O
- Oxidized-ferredoxins (MNXM588581; seedM:cpd27757), Fe2S2*8, charge 6, SMILES [*][*][Fe+3]1([*][*])S[Fe+3]([*][*])([*][*])S1
- 5-O-beta-D-mycaminosyltylonolide (MNXM739498; chebi:76804), C31H52NO10, charge 1, SMILES CC[C@H]1OC(=O)C[C@@H](O)[C@H](C)[C@@H](O[C@@H]2O[C@H](C)[C@@H](O)[C@H]([NH+](C)C)[C@H]2O)[C@@H](CC=O)C[C@@H](C)C(=O)/C=C/C(C)=C/[C@@H]1CO
- H2O (WATER; mnx:WATER), H2O, charge 0, SMILES [H]O[H]
EC numbers: 1.14.15.34 (20-oxo-5-O-mycaminosyltylactone 23-monooxygenase)

The same reaction in each source database:
- ModelSEED rxn42122: O2 + 2 H+ + 2 Reduced-ferredoxins + 20-Oxo-5-O-beta-mycaminosyltylactone = H2O + 5-O-beta-D-Mycaminosyltylonolide + 2 Oxidized-ferredoxins
